EC 2.7.7.7: DNA-directed DNA polymerase (BRENDA) (part 17 of 26)
Reaction: a 2'-deoxyribonucleoside 5'-triphosphate + DNAn = diphosphate + DNAn+1
Substrates and products in Saccharolobus solfataricus P2: deoxynucleoside triphosphate + DNAn -> diphosphate + DNAn+1 (the enzyme bypasses Pt-GG DNA (1,2-intrastrand covalent linkage, cis-Pt-1,2-d(GpG)). This is a dynamic process, in which the lesion is converted from an open and angular conformation at the first insertion to a depressed and nearly parallel conformation at the subsequent reaction stages to fit into the active site of Dpo4) [Wong 2010]; deoxynucleoside triphosphate + DNAn -> diphosphate + DNAn+1 (DNA polymerase pol Y1 exclusively incorporates 8-OH-GTP opposite adenine. DNA polymerase pol Y1 incorporates 2-OH-dATP predominantly opposite guanine and thymine. DNA polymerase pol B1 incorporates 8-OH-GTP opposite adenine and cytosine. DNA polymerase pol B1 incorporates 2-OH-dATP opposite thymine) [Shimizu 2003]; deoxynucleoside triphosphate + DNAn -> diphosphate + DNAn+1 (exclusively incorporates 8-OH-GTP opposite adenine) [Shimizu 2003]; deoxynucleoside triphosphate + DNAn -> diphosphate + DNAn+1 (Dpo4 predominantly uses a template slippage deletion mechanism when replicating repetitive DNA sequences. Dpo4 stabilizes the skipped template base in an extrahelical conformation between the polymerase and the little-finger domains of the enzyme) [Wu 2011]; deoxynucleoside triphosphate + DNAn -> diphosphate + DNAn+1 (low fidelity. When copying undamaged DNA, Dpo4 is highly inaccurate for essentially all types of single base substitutions and deletions in a large number of different sequence contexts) [Kokoska 2002]; deoxynucleoside triphosphate + DNAn -> diphosphate + DNAn+1 (DNA polymerase Dpo4 can replicate past a variety of DNA lesions. When replicating undamaged DNA, the enzyme is prone to make base pair substitutions) [Boudsocq 2004]; deoxynucleoside triphosphate + DNAn -> diphosphate + DNAn+1 (the molecular dynamics simulations suggest that mismatched nucleotide insertion opposite 10S-(+)-trans-anti-[benzo[a]pyrene]-N2-dG is increased at 55°C compared with 37°C because the higher temperature shifts the preference of the damaged base from the anti to the syn conformation, with the carcinogen on the more open major groove side. The mismatched dNTP structures are less distorted when the damaged base is syn than when it is anti, at the higher temperature. With the normal partner dCTP, the anti conformation with close to Watson-Crick alignment remains more favorable. The molecular dynamics simulations are consistent with the kcat values for nucleotide incorporation opposite the lesion studied, providing structural interpretation of the experimental observations. The observed temperature effect suggests that conformational flexibility plays a role in nucleotide incorporation and bypass fidelity opposite 10S-(+)-trans-anti-[benzo[a]pyrene]-N2-dG by Dpo4) [Perlow-Poehnelt 2007]
Substrates and products in Saccharolobus solfataricus P2: deoxynucleoside triphosphate + DNAn -> diphosphate + DNAn+1 (the rate of mismatched nucleotide incorporation is greater than the rate of correct dC insertion at 55 °C, whereas at 37 °C there is little selectivity) [Perlow-Poehnelt 2007]; deoxynucleoside triphosphate + DNAn -> diphosphate + DNAn+1 (while showing efficient bypass, the enzyme pauses when incorporating nucleotides directly opposite and one position downstream from an abasic lesion because of a drop of several orders of magnitude in catalytic efficiency. Biphasic kinetics for incorporation indicating that Dpo4 primarily forms a nonproductive complex with DNA that converts slowly to a productive complex. These strong pause sites are mutational hot spots with the embedded lesion even affecting the efficiency of five to six downstream incorporations) [Fiala 2007a]; deoxynucleoside triphosphate + DNAn -> diphosphate + DNAn+1 (the initial enzyme/DNA/dNTP complex undergoes a rapid (18/s), reversible (21/s) conformational change, followed by relatively rapid phosphodiester bond formation (11/s) and then fast release of pyrophosphate, followed by a rate-limiting relaxation of the active conformation (2/s) and then rapid DNA release, yielding an overall steady-state kcat of less than 1/s) [Beckman 2008]; deoxynucleoside triphosphate + DNAn -> diphosphate + DNAn+1 (the enzyme is able to bypass N-(deoxyguanosin-8-yl)-1-aminopyrene, but pauses strongly at two sites: opposite the lesion and immediately downstream from the lesion. Both nucleotide incorporation efficiency and fidelity decrease significantly at the pause sites, especially during extension of the bypass product. Interestingly, a 4-fold tighter inding affinity of damaged DNA to Dpo4 DNA polymerase promotes catalysis through putative interactions between the active site residues of Dpo4 and 1-aminopyrene moiety at the first pause site) [Sherrer 2009]; deoxynucleoside triphosphate + DNAn -> diphosphate + DNAn+1 (proliferating cell nuclear antigen facilitates DNA synthesis with Dpo3, as with Dpo1 and Dpo4, but very weakly with Dpo2. DNA synthesis in the presence of proliferating cell nuclear antigen, replication factor C, and single-stranded binding protein is most processive with DNA polymerase Dpo1 in comparison to DNA polymerase Dpo3 and Dpo4. DNA lesion bypass DNA synthesis in the presence of proliferating cell nuclear antigen, replication factor C, and single-stranded binding protein is most effective with DNA polymerase Dpo4 in comparison to DNA polymerase Dpo1 and Dpo3. Both Dpo2 and Dpo3, but not Dpo1, bypass hypoxanthine and 8-oxoguanine. Dpo2 and Dpo3 bypass uracil and cis-syn cyclobutane thymine dimer, respectively. DNA polymerase Dpo2 and Dpo3 possess very low DNA polymerase and 3' to 5' exonuclease activities in vitro compared with Dpo1 and Dpo4) [Choi 2011]
Substrates and products in Saccharolobus solfataricus P2: deoxynucleoside triphosphate + DNAn -> diphosphate + DNAn+1 (mechanism of template-independent nucleotide incorporation. Based on the efficiency ratios, Dpo4 selects nucleotides for blunt-end addition in the order of decreasing efficiency: dATP, dTTP, dCTP, dGTP, with dATP favored by five to 50fold over the other nucleotides. The first bluntend dATP incorporation is 80fold more efficient than the second, and among natural deoxynucleotides, dATP is the preferred substrate due to its stronger intrahelical base-stacking ability) [Fiala 2007c]; deoxynucleoside triphosphate + DNAn -> diphosphate + DNAn+1 (removal of the 2-amino group from the template dG (i.e. deoxyinosine) has little impact on the catalytic efficiency of either polymerase, although the misincorporation frequency is increased by an order of magnitude. Deoxyxanthosine is highly miscoding with both polymerases, and incorporation of several bases is observed. The addition of bromine or oxygen at C2 lowers the Tm further, strongly inhibits and increases the frequency of misincorporation) [Zhang 2009f]; deoxynucleoside triphosphate + DNAn -> diphosphate + DNAn+1 (ATP binding to replication factor C is sufficient for loading the heterotrimeric PCNA123 [proliferating cell nuclear antigen (PCNA)] clamp onto DNA that includes a rate-limiting conformational rearrangement of the complex. ATP hydrolysis is required for favorable recruitment and interactions with the replication polymerase (PolB1) that most likely include clamp closing and dissociation of replication factor C. Surprisingly, the assembled holoenzyme complex synthesizes DNA distributively and with low processivity, unlike most other well-characterized DNA polymerase holoenzyme complexes. PolB1 repeatedly disengages from the DNA template, leaving PCNA123 behind. Interactions with a C-terminal PCNA-interacting peptide (PIP) motif on PolB1 specifically with PCNA2 are required for holoenzyme formation and continuous re-recruitment during synthesis) [Bauer 2013]; deoxynucleoside triphosphate + DNAn -> diphosphate + DNAn+1 (the enzyme is inefficient at extending mispairs opposite a template G or T, which include, a G*T mispair expected to conform closely to Watson-Crick geometry. It is hindered in extending a G*T mismatch by a reverse wobble) [Trincao 2004]; deoxynucleoside triphosphate + DNAn -> diphosphate + DNAn+1 (the conformational dynamics of the Y-family DNA polymerase Dpo4 on DNA is characterized in real time using single-molecule Förster resonance energy transfers (mFRET). Two different binary complexes consistent with DNA translocation in the polymerase active site) [Brenlla 2014]
Substrates and products in Saccharolobus solfataricus P2: 2-aminopurine-2'-deoxy-D-ribose 5'-triphosphate + DNAn -> diphosphate + ? [Johnson 2005]; 7-deaza-2'-deoxyadenosine 5'-triphosphate + DNAn -> diphosphate + ? [Johnson 2005]; dATP + DNAn -> diphosphate + ? [Johnson 2005]; deoxynucleoside triphosphate + DNAn -> diphosphate + DNAn+1 (even at 60°C, excessive amounts of Dpo4 are needed to carry out minimal bypass of the cyclobutane pyrimidine dimers) [Johnson 2005]; N1-methyl-2'-deoxyadenosine 5'-triphosphate + DNAn -> diphosphate + ? [Johnson 2005]; deoxynucleoside triphosphate + DNAn -> diphosphate + DNAn+1 (the enzyme inefficiently bypasses (5'S)-8,5'-cyclo-2'-deoxyguanosine with dCTP preferably incorporated and dATP misincorporated. (5'S)-8,5'-cyclo-2'-Deoxyguanosine attenuates K(d,dNTP,app) and k(pol)) [Xu 2015]; deoxynucleoside triphosphate + DNAn -> diphosphate + DNAn+1 (the enzyme inefficiently bypasses (5'S)-8,5'-cyclo-2'-deoxyguanosine with dCTP preferably incorporated and dTTP misincorporated. The (5'S)-8,5'-cyclo-2'-Deoxyguanosine-adduct-duplex complex causes 6fold decrease in Dpo4:DNA binding affinity, and significantly reduces the concentration of the productive Dpo4:DNA:dCTP complex) [Xu 2015]

Protein in Sulfolobus acidocaldarius: studied in [Forterre 1989, deLucia 2006, Salhi 1990, Elie 1989, Salhi 1989, Bukhrashvili 1989, Chinchaladze 1989, Sholder 2014]; dbh (Q4JB80) [Sakofsky 2012, Boudsocq 2004, Mukherjee 2014]; dpo1 (P95690) [Klimczak 1985]
Natural substrates and products in Sulfolobus acidocaldarius: deoxynucleoside triphosphate + DNAn -> diphosphate + DNAn+1 [Forterre 1989]
Substrates and products in Sulfolobus acidocaldarius: deoxynucleoside triphosphate + DNAn -> diphosphate + DNAn+1 (the flexibility on the template side of the Dbh active site allows for a consistent location of the incoming dNTP regardless of whether or not it is correctly paired with its templating partner. Contact of the dNTP sugar with the Phe12 steric gate side chain is maintained in all circumstances with the result that Dbh shows stringent discrimination against ribonucleotides but does not use the steric gate side chain as a discriminator against nascent mispairs) [deLucia 2006]; deoxynucleoside triphosphate + DNAn -> diphosphate + DNAn+1 (at optimal temperature (70-75°C) a singly primed, single-stranded recombinant phage M13 DNA is efficiently replicated in ten min using a ratio of enzyme molecule to primed-template of 0.8) [Salhi 1989]; deoxynucleoside triphosphate + DNAn -> diphosphate + DNAn+1 (the activated herring sperm DNA is an optimal template and gives 3times higher activity than that obtained with poly(dA)/oligo(dT). The DNA polymerase can not use templates without primer (poly(dA) and poly(dT)), even when appropriate priming ribonucleotides (UTP or ATP, respectively) are supplied. It does not accept a polyribonucleotide template (poly(rA):oligo(dT))) [Klimczak 1985]; dATP + DNAn -> ? (activity with poly(dA) or poly(dT) as template, minimal primers are dAMP or dTMP. Lengthening of primers by each mononucleotide increases their affinity about 2.16-fold. The affinity of the primer d(pA)gp(rib*) with a deoxyribosylurea residue at the 3'-end does not differ essentially from that of d(pA)9. Substitution of the 3'-terminal nucleotide of a complementary primer for a noncomplementary nucleotide, e.g., substitution of 3'-terminal A for C in d(pA)10 in the reaction catalyzed on poly(dT), decreases the affinity of a primer by one order of magnitude) [Bukhrashvili 1989]; deoxynucleoside triphosphate + DNAn -> diphosphate + DNAn+1 (activity with poly(dA) or poly(dT) as template, minimal primers are dAMP or dTMP. Lengthening of primers by each mononucleotide increases their affinity about 2.16fold. The affinity of the primer d(pA)gp(rib*) with a deoxyribosylurea residue at the 3'-end does not differ essentially from that of d(pA)9. Substitution of the 3'-terminal nucleotide of a complementary primer for a noncomplementary nucleotide, e.g., substitution of 3'-terminal A for C in d(pA)10 in the reaction catalyzed on poly(dT), decreases the affinity of a primer by one order of magnitude) [Bukhrashvili 1989]
Substrates and products in Sulfolobus acidocaldarius: dTTP + DNAn -> ? (activity with poly(dA) or poly(dT) as template, minimal primers are dAMP or dTMP. Lengthening of primers by each mononucleotide increases their affinity about 2.16-fold. The affinity of the primer d(pA)gp(rib*) with a deoxyribosylurea residue at the 3'-end does not differ essentially from that of d(pA)9. Substitution of the 3'-terminal nucleotide of a complementary primer for a noncomplementary nucleotide, e.g., substitution of 3'-terminal A for C in d(pA)10 in the reaction catalyzed on poly(dT), decreases the affinity of a primer by one order of magnitude) [Bukhrashvili 1989]; deoxynucleoside triphosphate + DNAn -> diphosphate + DNAn+1 (most of the dNTP analogs with modified sugar moiety tested are shown to be specific terminating substrates for the synthesis irreversibly blocking further elongation of a nascent chain. The most powerful inhibitors are the 3'-amino derivatives of deoxy and arabino nucleoside triphosphates, while specific reverse transcriptase inhibitors, 3'-azido and 3'-methoxy derivatives of dNTP, were found to be inactive) [Chinchaladze 1989]; deoxynucleoside triphosphate + DNAn -> diphosphate + DNAn+1 (DNA polymerase Dpo4 can replicate past a variety of DNA lesions. When replicating undamaged DNA, the enzyme is prone to make base pair substitutions) [Boudsocq 2004]; dATP + DNAn -> diphosphate + DNAn+1 [Sholder 2014]; dCTP + DNAn -> diphosphate + DNAn+1 [Sholder 2014]; dGTP + DNAn -> diphosphate + DNAn+1 [Sholder 2014]; dTTP + DNAn -> diphosphate + DNAn+1 [Sholder 2014]
Metals and ions in Sulfolobus acidocaldarius: Mg2+ (the enzyme requires an extremely low concentration of Mg+2 cations for activity. A broad plateau is observed between 0.1 and 2 mM MgCl2. Concentrations above 2 mM are inhibitory. 20% of the activity of the plateau value is still observed even if no MgCl2 is added to the assay) [Klimczak 1985]
Inhibitors (-) in Sulfolobus acidocaldarius: 2',3'-dideoxyribosylthymine triphosphate (17% and 33% inhibition are observed with ddTTP/dTTP ratios of 1:1 and 5:1, respectively) [Elie 1989]; glycerol (50% inhibition with 15% glycerol) [Elie 1989]; the enzyme is resistant to 0.02 mg/ml aphidicolin [Elie 1989]; N-ethylmaleimide (5 mM; 66% inhibition) [Elie 1989]; NH4Cl (150 mM, 50% inhibition) [Elie 1989]; sucrose (50% inhibition with 4% sucrose) [Elie 1989]; EDTA (1 mM) [Klimczak 1985]; KCl (100 mM, 80% inhibition) [Klimczak 1985]; Mg2+ (above 2 mM) [Klimczak 1985]; no inhibition by 0.02 mg/ml aphidicolin. The enzyme is inhibited by dideoxy- and arabinosine-analogs and SH-blocking agents [Klimczak 1985]
KM in Sulfolobus acidocaldarius: 0.2 mM for dATP (pH 7.2, 60°C) [Bukhrashvili 1989]; 0.5 mM for dTTP (pH 7.2, 60°C) [Bukhrashvili 1989]; kinetic study of dNTP primer-extension opposite a benzo[a]pyrene-N2-dG-adduct with four DNA polymerases, including Sulfolobus solfataricus Dpo4 and Sulfolobus acidocaldarius Dbh. Vmax/Km is similar for correct dCTP insertion with Dpo4 and Dbh. Compared to Dpo4, Dbh misinsertion is slower for dATP (about 20fold), dGTP (about 110fold) and dTTP (about 6fold), due to decreases in Vmax. These findings provide support that Dbh is in the same Y-Family DNA polymerase class as eukaryotic DNA polymerase kappa and bacterial DNA polymerase IV, which accurately bypass N2-dG adducts [Sholder 2014]; 0.65 mM for dCTP (pH and temperature not specified in the publication) [Sholder 2014]; 0.74 mM for dATP (pH and temperature not specified in the publication) [Sholder 2014]; 1 mM for dTTP (pH and temperature not specified in the publication) [Sholder 2014]; 1.4 mM for dGTP (pH and temperature not specified in the publication) [Sholder 2014]
Specific activity in Sulfolobus acidocaldarius: 178 µmol/min/mg (pH 8.0, 65°C, incorporation of TTP) [Klimczak 1985]
Function in Sulfolobus acidocaldarius: physiological function (Dbh DNA polymerase has multiple functions affecting the stability of the Sulfolobus genome, suppressing certain mutations at particular sites and promoting other mutations elsewhere) [Sakofsky 2012]
Variants in Sulfolobus acidocaldarius: generaion of chimeras of Sulfolobus solfataricus DNA polymerase Dpo4 and Sulfolobus acidocaldarius DNA polymerase Dbh in which their little finger domains have been interchanged. Interestingly, by replacing the little finger domain of Dbh with that of Dpo4, the enzymatic properties of the chimeric enzyme are more Dpo4-like in that the enzyme is more processive, can bypass an abasic site and a thymine-thymine cyclobutane pyrimidine dimer, and predominantly makes base pair substitutions when replicating undamaged DNA. The converse is true for the Dpo4-LF-Dbh chimera, which is more Dbh-like in its processivity and ability to bypass DNA adducts and generate single-base deletion errors. The unique but variable little finger domain of Y-family polymerases plays a major role in determining the enzymatic and biological properties of each individual Y-family member [Boudsocq 2004]; K242R/I243K/P244S (mutation of three linker amino acids, polymerase Dbh adopts the standard conformation of polymerase Dpo4. The interdomain linker also affects the single-base deletion frequency and the mispair extension efficiency of these polymerase) [Mukherjee 2014]
Subunits in Sulfolobus acidocaldarius: monomer (1 * 100000) [Forterre 1989]; monomer (1 * 100000, SDS-PAGE) [Elie 1989, Klimczak 1985]
Molecular weight in Sulfolobus acidocaldarius: 100000 Da [Forterre 1989]; 100000 Da (1 * 100000, SDS-PAGE) [Elie 1989, Klimczak 1985]; 109000 Da (gel filtration) [Elie 1989]; 108000 Da (gel filtration) [Klimczak 1985]
pH optimum in Sulfolobus acidocaldarius: 7.5 [Elie 1989]; 6 (maximal activity in 50 mM potassium phosphate buffer) [Klimczak 1985]; 8 (assay at) [Klimczak 1985]; 8 (maximal activity in 50 mM Tris-HCl buffer) [Klimczak 1985]; 7.2 [Bukhrashvili 1989]
pH range in Sulfolobus acidocaldarius: 6.5-9 (pH 6.5: about 70% of maximal activity, pH 9.0: about 70% of maximal activity) [Elie 1989]; 5.5-8 (pH 5.5: about 70% of maximal activity, pH 8.0: about 20% of maximal activity, maximal activity in 50 mM potassium phosphate buffer) [Klimczak 1985]; 7-9.5 (pH 7.0: about 70% of maximal activity, pH 9.5: about 70% of maximal activity, in 50 mM Tris-HCl buffer) [Klimczak 1985]
Temperature optimum in Sulfolobus acidocaldarius: 70 °C [Elie 1989]; 70-75 °C [Salhi 1989]; 65 °C [Klimczak 1985]; 60 °C [Bukhrashvili 1989]
Temperature range in Sulfolobus acidocaldarius: 55-80 °C (55°C: about 45% of maximal activity, 80°C: about 45% of maximal activity, substrate activated calf-thymus DNA) [Elie 1989]; 37-65 °C (activity at 65°C (optimum) is 20fold higher than at 37°C. A rapid 10fold increase occurs at 70-80°C) [Klimczak 1985]
pI in Sulfolobus acidocaldarius: 9.1 (calculated from sequence) [Boudsocq 2004]
Thermal stability in Sulfolobus acidocaldarius: 80 °C (stable up to) [Elie 1989]; 87 °C (15 min, 50% loss of activity) [Elie 1989]
Storage in Sulfolobus acidocaldarius: -20°C, in the presence of 20% glycerol, no substantial loss of activity after several weeks [Klimczak 1985]
Crystal structure in Sulfolobus acidocaldarius: crystals of mutant enzyme K242R/I243K/P244S are grown at room temperature by hanging-drop vapor diffusion, 2.4 A resolution crystal structure [Mukherjee 2014]
Names used in Sulfolobus acidocaldarius: DBH [deLucia 2006, Boudsocq 2004, Mukherjee 2014, Sholder 2014]; DinB homologue [deLucia 2006]; DNA polymerase Dbh [Sakofsky 2012]; DNA polymerase A [Bukhrashvili 1989, Chinchaladze 1989]; Saci_0554 [Boudsocq 2004]; Saci_0554 (locus name) [Mukherjee 2014]

Protein in Rattus norvegicus: 5 cellular DNA template-dependent DNA polymerases are encoded by distinct genes: polymerase alpha, i.e. pol I, polymerase beta, only in vertebrates, polymerase gamma, required for mitochondrial DNA replication but encoded in the nucleus, polymerase delta. Enzymes in mammalian cell contain tightly associated 3'-5'-exonuclease activities, 2 forms: proliferating cell nuclear antigen-dependent and a proliferating cell nuclear antigen-independent polymerase, also called DNA polymerase delta II, now named DNA polymerase epsilon, polymerase epsilon, tightly associated 3'-5'-exonuclease activity, formerly named DNA polymerase delta II [Wang 1991]; studied in [Weissbach 1981, Davies II 1994, Shirakihara 1994, Taguchi 1992, Sawaya 1994, Wintersberger E. 1977, Ishimaru 2007, Bakhtina 2007, Naganuma 2008, Sasaki 2008, Nishida 2008a, Takahashi 2008, Makarova 2008, Balbo 2011]
Reaction and mechanism in Rattus norvegicus: a 2'-deoxyribonucleoside 5'-triphosphate + DNAn = diphosphate + DNAn+1 (mechanism) [Wang 1991, Sawaya 1994]
Natural substrates and products in Rattus norvegicus: deoxynucleoside triphosphate + DNAn -> diphosphate + DNAn+1 [Wang 1991, Davies II 1994, Shirakihara 1994, Taguchi 1992, Sawaya 1994, Wintersberger E. 1977, Makarova 2008]; deoxynucleoside triphosphate + DNAn -> diphosphate + DNAn+1 (polymerase alpha: role in DNA replication) [Weissbach 1981]
Substrates and products in Rattus norvegicus: deoxynucleoside triphosphate + DNAn -> diphosphate + DNAn+1 [Weissbach 1981, Naganuma 2008, Sasaki 2008, Nishida 2008a, Takahashi 2008]; deoxynucleoside triphosphate + DNAn -> diphosphate + DNAn+1 (a fast fluorescence transition corresponding to conformational closing, and a slow fluorescence transition matching the rate of single-nucleotide incorporation. This transition represents a conformational event after chemistry, likely subdomain reopening. Rotation of the Arg258 side chain is not rate-limiting in the overall kinetic pathway of Pol beta, yet is kinetically significant in subdomain reopening) [Bakhtina 2007]; at low pH the chemical step is rate limiting for catalysis, but at high pH, a postchemistry conformational step is rate limiting due to a pH-dependent increase in the rate of nucleotidyl transfer [Balbo 2011]
Metals and ions in Rattus norvegicus: Mg2+ (required, substrate-like inhibition by Mg2+ occur) [Balbo 2011]
Inhibitors (-) in Rattus norvegicus: Benzyloxycarbonyl-Leu-Leu-al [Taguchi 1992]; Dansyl-Leu-Leu-Leu-CH2Cl (inhibition of polymerase alpha, beta and gamma) [Taguchi 1992]; cholesterol hemisuccinate (pol beta) [Ishimaru 2007]; 1-deoxyrubralactone (potent inhibitor) [Naganuma 2008]; talaroflavone [Naganuma 2008]; DNA polymerase beta is not inhibited by vitamin K1, vitamin K2, and vitamin K3 [Sasaki 2008]; Allicin [Nishida 2008a]; alliin [Nishida 2008a]; diallyl pentasulfide [Nishida 2008a]; diallyl tetrasulfide [Nishida 2008a]; diallyl trisulfide [Nishida 2008a]; DNA polymerase beta is strongly inhibited by an extract from Allium sativum consisting of diallyl trisulfide, diallyl tetrasulfide, and diallyl pentasulfide, competitive inhibitor [Nishida 2008a]; 10-epi-pyragonicin [Takahashi 2008]; 19-epi-jimenezin [Takahashi 2008]; jimenezin [Takahashi 2008]; not inhibited by gamma-lactone, mucocin, jimenezin, and 19-epi-jimenezin [Takahashi 2008]; mucocin [Takahashi 2008]; muconin [Takahashi 2008]; pyragonicin [Takahashi 2008]; pyranicin (potent inhibitor) [Takahashi 2008]; Mg2+ (required, substrate-like inhibition by Mg2+ occur, the inhibition is not due to enzyme inactivation, but instead due to the decrease in rate of a step after chemistry) [Balbo 2011]
Ki in Rattus norvegicus: 0.0625 mM for Dansyl-Leu-Leu-Leu-CH2Cl (pH 8.3, 37°C) [Taguchi 1992]; 0.0656 mM for Benzyloxycarbonyl-Leu-Leu-al (pH 8.3, 37°C) [Taguchi 1992]; Allium sativum extract has a KI value of 0.00368 mM using DNA polymerase beta, in 50 mM Tris-HCl (pH 7.5), 1 mM dithiothreitol, 50% (v/v) glycerol, and 0.1 mM EDTA, at 37°C [Nishida 2008a]
IC50 in Rattus norvegicus: 0.0029 mM for cholesterol hemisuccinate (pol beta) [Ishimaru 2007]; Allium sativum extract has an IC50 value of 0.0097 mM using DNA polymerase beta, in 50 mM Tris-HCl (pH 7.5), 1 mM dithiothreitol, 50% (v/v) glycerol, and 0.1 mM EDTA, at 37°C [Nishida 2008a]; 0.115 mM for diallyl trisulfide (DNA polymerase beta, in 50 mM Tris-HCl (pH 7.5), 1 mM dithiothreitol, 50% (v/v) glycerol, and 0.1 mM EDTA, at 37°C) [Nishida 2008a]; 0.0096 mM for pyranicin (in 50 mM Tris-HCl (pH 7.5), 1 mM dithiothreitol, 50% (v/v) glycerol, 0.1 mM EDTA, at 37°C) [Takahashi 2008]
KM in Rattus norvegicus: 0.00305 mM for deoxynucleoside triphosphate (DNA polymerase beta, in 50 mM Tris-HCl (pH 7.5), 1 mM dithiothreitol, 50% (v/v) glycerol, and 0.1 mM EDTA, at 37°C) [Nishida 2008a]; transient state kinetic analyses of DNA polymerase beta, stopped flow absorbance assay development and kinetic modeling and simulations, overview. Pre-steady-state kinetic experiments measuring single nucleotide incorporation catalyzed by Pol beta are performed at 37°C, pH 7.1, over a range of both [Mg2+] and [Mg·dATP2?]. Rapid quench kinetics. Kinetics of nucleotide-induced subdomain closing [Balbo 2011]
Function in Rattus norvegicus: binding and recognition of the correct dNTP, the recombinant enzyme performs several small steps like local conformational changes involving active site residues, reorganization of Mg2+-coordinating ligands, and proton transfer [Balbo 2011]
Localisation in Rattus norvegicus: mitochondrion [Wintersberger E. 1977]
Source tissue in Rattus norvegicus: liver [Weissbach 1981, Wintersberger E. 1977, Makarova 2008]; Novikoff hepatoma cell [Weissbach 1981]; brain [Makarova 2008]; heart [Makarova 2008]; kidney [Makarova 2008]; lung [Makarova 2008]; ovary [Makarova 2008]; testis [Makarova 2008]
Subunits in Rattus norvegicus: monomer [Wang 1991, Davies II 1994]
Molecular weight in Rattus norvegicus: 40000 Da [Wang 1991]; 60000 Da (polymerase gamma, sedimentation experiments) [Weissbach 1981]; 150000 Da (polymerase alpha, catalytic polypeptide) [Weissbach 1981]; 40000 Da (polymerase beta, SDS-PAGE) [Davies II 1994]; 39000 Da [Sawaya 1994]
pH optimum in Rattus norvegicus: 6.1-8.9 (assay at) [Balbo 2011]
Temperature optimum in Rattus norvegicus: 37 °C [Makarova 2008]; 37 °C (assay at) [Balbo 2011]
Crystal structure in Rattus norvegicus: crystal structure of catalytic domain of rat DNA polymerase beta, hanging drop vapor diffusion method [Davies II 1994]; 31000 MW C-terminal fragment of rat DNA polymerase beta, microdialysis [Shirakihara 1994]; DNA polymerase beta [Sawaya 1994]
Cloning in Rattus norvegicus: polymerase beta, overexpressed in Escherichia coli [Wang 1991]; wild-type and mutant enzyme R258A are expressed in Escherichia coli [Bakhtina 2007]; expressed in Escherichia coli strain JMpbeta5 [Takahashi 2008]
Purification in Rattus norvegicus: homogeneity [Davies II 1994]
Names used in Rattus norvegicus: DNA polymerase beta [Ishimaru 2007, Bakhtina 2007, Naganuma 2008, Sasaki 2008, Nishida 2008a, Takahashi 2008, Balbo 2011]; pol beta [Ishimaru 2007, Naganuma 2008, Sasaki 2008, Nishida 2008a, Takahashi 2008, Balbo 2011]; DNA polymerase iota [Makarova 2008]; pol iota [Makarova 2008]

References:
[Forterre 1989] Forterre, P.; Elie, C.; Sioud, M.; Hamal, A. Studies on DNA polymerases and topoisomerases in archaebacteria (1989), Can. J. Microbiol., 35, 228-233.
[Wang 1991] Wang, T.S.F. Eukaryotic DNA polymerases (1991), Annu. Rev. Biochem., 60, 513-552.
[Weissbach 1981] Weissbach, A. Cellular and viral-induced eukaryotic polymerases (1981), The Enzymes,3rd Ed. (Boyer,P. D. ,ed. ), 14, 67-86.
[Davies II 1994] Davies II, J.F.; Almassy, R.J.; Hostomska, Z.; Ferre, R.A.; Hostomsky, Z. 2.3 A crystal structure of the catalytic domain of DNA polymerase beta (1994), Cell, 76, 1123-1133.
[Shirakihara 1994] Shirakihara, Y.; Matsukage, A.; Nishimoto, Y.; Date, T. Crystallization of 31 kDa C-terminal fragment of rat DNA polymerase beta (1994), J. Mol. Biol., 235, 1342-1344.
[Taguchi 1992] Taguchi, T.; Matsukage, A.; Ito, H.; Saito, Y.; Kawashima, S. Inhibition of DNA polymerases by tripeptide derivative protease inhibitors (1992), Biochem. Biophys. Res. Commun., 185, 1133-1140.
[Sawaya 1994] Sawaya, M.R.; Pelletier, H.; Kumar, A.; Wilson, S.H.; Kraut, J. Crystal structure of rat DNA polymerase beta: evidence for a common polymerase mechanism (1994), Science, 264, 1930-1935.
[Wintersberger E. 1977] Wintersberger E. DNA-dependent DNA pllymerases from eukaryotes (1977), Trends Biochem. Sci., 1977, 58-60.
[Ishimaru 2007] Ishimaru, C.; Kuriyama, I.; Shimazaki, N.; Koiwai, O.; Sakaguchi, K.; Kato, I.; Yoshida, H.; Mizushina, Y. Cholesterol hemisuccinate: a selective inhibitor of family X DNA polymerases (2007), Biochem. Biophys. Res. Commun., 354, 619-625.
[Bakhtina 2007] Bakhtina, M.; Roettger, M.P.; Kumar, S.; Tsai, M.D. A unified kinetic mechanism applicable to multiple DNA polymerases (2007), Biochemistry, 46, 5463-5472.
[deLucia 2006] deLucia, A.M.; Chaudhuri, S.; Potapova, O.; Grindley, N.D.; Joyce, C.M. The properties of steric gate mutants reveal different constraints within the active sites of Y-family and A-family DNA polymerases (2006), J. Biol. Chem., 281, 27286-27291.
[Naganuma 2008] Naganuma, M.; Nishida, M.; Kuramochi, K.; Sugawara, F.; Yoshida, H.; Mizushina, Y. 1-deoxyrubralactone, a novel specific inhibitor of families X and Y of eukaryotic DNA polymerases from a fungal strain derived from sea algae (2008), Bioorg. Med. Chem., 16, 2939-2944.
[Sasaki 2008] Sasaki, R.; Suzuki, Y.; Yonezawa, Y.; Ota, Y.; Okamoto, Y.; Demizu, Y.; Huang, P.; Yoshida, H.; Sugimura, K.; Mizushina, Y. DNA polymerase gamma inhibition by vitamin K3 induces mitochondria-mediated cytotoxicity in human cancer cells (2008), Cancer Sci., 99, 1040-1048.
[Nishida 2008a] Nishida, M.; Hada, T.; Kuramochi, K.; Yoshida, H.; Yonezawa, Y.; Kuriyama, I.; Sugawara, F.; Yoshida, H.; Mizushina, Y. Diallyl sulfides: Selective inhibitors of family X DNA polymerases from garlic (Allium sativum L.) (2008), Food Chem., 108, 551-560.
[Takahashi 2008] Takahashi, S.; Yonezawa, Y.; Kubota, A.; Ogawa, N.; Maeda, K.; Koshino, H.; Nakata, T.; Yoshida, H.; Mizushina, Y. Pyranicin, a non-classical annonaceous acetogenin, is a potent inhibitor of DNA polymerase, topoisomerase and human cancer cell growth (2008), Int. J. Oncol., 32, 451-458.
[Makarova 2008] Makarova, A.V.; Tarantul, V.Z.; Gening, L.V. Evolution of DNA polymerase iota structure and function in eukaryotes (2008), Biochemistry, 73, 346-352.
[Salhi 1990] Salhi, S.; Elie, C.; Jean-Jean, O.; Meunier-Rotival, M.; Forterre, P.; Rossignol, J.M.; de Recondo, A.M. The DNA polymerase from the archaebacterium Sulfolobus acidocaldarius: a thermophilic and thermoresistant enzyme which can perform automated polymerase chain reaction (1990), Biochem. Biophys. Res. Commun., 167, 1341-1347.
[Sakofsky 2012] Sakofsky, C.J.; Foster, P.L.; Grogan, D.W. Roles of the Y-family DNA polymerase Dbh in accurate replication of the Sulfolobus genome at high temperature (2012), DNA Repair, 11, 391-400.
[Elie 1989] Elie, C.; De Recondo, A.M.; Forterre, P. Thermostable DNA polymerase from the archaebacterium Sulfolobus acidocaldarius. Purification, characterization and immunological properties (1989), Eur. J. Biochem., 178, 619-626.
[Salhi 1989] Salhi, S.; Elie, C.; Forterre, P.; de Recondo, A.M.; Rossignol, J.M. DNA polymerase from Sulfolobus acidocaldarius. Replication at high temperature of long stretches of single-stranded DNA (1989), J. Mol. Biol., 209, 635-644.
[Klimczak 1985] Klimczak, L.J.; Grummt, F.; Burger, K.J. Purification and characterization of DNA polymerase from the archaebacterium Sulfolobus acidocaldarius (1985), Nucleic Acids Res., 13, 5269-5282.
[Balbo 2011] Balbo, P.B.; Wang, E.C.; Tsai, M.D. Kinetic mechanism of active site assembly and chemical catalysis of DNA polymerase beta (2011), Biochemistry, 50, 9865-9875.
[Bukhrashvili 1989] Bukhrashvili, I.S.; Chinchaladze, D.Z.; Lavrik, O.I.; Levina, A.S.; Nevinsky, G.A.; Prangishvili, D.A. Comparison of initiating abilities of primers of different length in polymerization reactions catalyzed by DNA polymerases from thermoacidophilic archaebacteria (1989), Biochim. Biophys. Acta, 1008, 102-107.
[Chinchaladze 1989] Chinchaladze, D.Z.; Prangishvili, D.A.; Scamrov, A.V.; Beabealashvili, R.S.; Dyatkina, N.B.; Krayevsky, A.A. Nucleoside 5'-triphosphates modified at sugar residues as substrates for DNA polymerase from the thermoacidophilic archaebacterium Sulfolobus acidocaldarius (1989), Biochim. Biophys. Acta, 1008, 113-115.
[Wong 2010] Wong, J.H.; Brown, J.A.; Suo, Z.; Blum, P.; Nohmi, T.; Ling, H. Structural insight into dynamic bypass of the major cisplatin-DNA adduct by Y-family polymerase Dpo4 (2010), EMBO J., 29, 2059-2069.
[Shimizu 2003] Shimizu, M.; Gruz, P.; Kamiya, H.; Kim, S.R.; Pisani, F.M.; Masutani, C.; Kanke, Y.; Harashima, H.; Hanaoka, F.; Nohmi, T. Erroneous incorporation of oxidized DNA precursors by Y-family DNA polymerases (2003), EMBO Rep., 4, 269-273.
[Wu 2011] Wu, Y.; Wilson, R.C.; Pata, J.D. The Y-family DNA polymerase Dpo4 uses a template slippage mechanism to create single-base deletions (2011), J. Bacteriol., 193, 2630-2636.
[Kokoska 2002] Kokoska, R.J.; Bebenek, K.; Boudsocq, F.; Woodgate, R.; Kunkel, T.A. Low fidelity DNA synthesis by a y family DNA polymerase due to misalignment in the active site (2002), J. Biol. Chem., 277, 19633-19638.
[Boudsocq 2004] Boudsocq, F.; Kokoska, R.J.; Plosky, B.S.; Vaisman, A.; Ling, H.; Kunkel, T.A.; Yang, W.; Woodgate, R. Investigating the role of the little finger domain of Y-family DNA polymerases in low fidelity synthesis and translesion replication (2004), J. Biol. Chem., 279, 32932-32940.
[Perlow-Poehnelt 2007] Perlow-Poehnelt, R.A.; Likhterov, I.; Wang, L.; Scicchitano, D.A.; Geacintov, N.E.; Broyde, S. Increased flexibility enhances misincorporation: temperature effects on nucleotide incorporation opposite a bulky carcinogen-DNA adduct by a Y-family DNA polymerase (2007), J. Biol. Chem., 282, 1397-1408.
[Fiala 2007a] Fiala, K.A.; Hypes, C.D.; Suo, Z. Mechanism of abasic lesion bypass catalyzed by a Y-family DNA polymerase (2007), J. Biol. Chem., 282, 8188-8198.
[Beckman 2008] Beckman, J.W.; Wang, Q.; Guengerich, F.P. Kinetic analysis of correct nucleotide insertion by a Y-family DNA polymerase reveals conformational changes both prior to and following phosphodiester bond formation as detected by tryptophan fluorescence (2008), J. Biol. Chem., 283, 36711-36723.
[Sherrer 2009] Sherrer, S.M.; Brown, J.A.; Pack, L.R.; Jasti, V.P.; Fowler, J.D.; Basu, A.K.; Suo, Z. Mechanistic studies of the bypass of a bulky single-base lesion catalyzed by a Y-family DNA polymerase (2009), J. Biol. Chem., 284, 6379-6388.
[Choi 2011] Choi, J.Y.; Eoff, R.L.; Pence, M.G.; Wang, J.; Martin, M.V.; Kim, E.J.; Folkmann, L.M.; Guengerich, F.P. Roles of the four DNA polymerases of the crenarchaeon Sulfolobus solfataricus and accessory proteins in DNA replication (2011), J. Biol. Chem., 286, 31180-31193.
[Mukherjee 2014] Mukherjee, P.; Wilson, R.C.; Lahiri, I.; Pata, J.D. Three residues of the interdomain linker determine the conformation and single-base deletion fidelity of Y-family translesion polymerases (2014), J. Biol. Chem., 289, 6323-6331.
[Fiala 2007c] Fiala, K.A.; Brown, J.A.; Ling, H.; Kshetry, A.K.; Zhang, J.; Taylor, J.S.; Yang, W.; Suo, Z. Mechanism of template-independent nucleotide incorporation catalyzed by a template-dependent DNA polymerase (2007), J. Mol. Biol., 365, 590-602.
[Zhang 2009f] Zhang, H.; Bren, U.; Kozekov, I.D.; Rizzo, C.J.; Stec, D.F.; Guengerich, F.P. Steric and electrostatic effects at the C2 atom substituent influence replication and miscoding of the DNA deamination product deoxyxanthosine and analogs by DNA polymerases (2009), J. Mol. Biol., 392, 251-269.
[Bauer 2013] Bauer, R.J.; Wolff, I.D.; Zuo, X.; Lin, H.K.; Trakselis, M.A. Assembly and distributive action of an archaeal DNA polymerase holoenzyme (2013), J. Mol. Biol., 425, 4820-4836.
[Trincao 2004] Trincao, J.; Johnson, R.E.; Wolfle, W.T.; Escalante, C.R.; Prakash, S.; Prakash, L.; Aggarwal, A.K. Dpo4 is hindered in extending a G.T mismatch by a reverse wobble (2004), Nat. Struct. Mol. Biol., 11, 457-462.
[Brenlla 2014] Brenlla, A.; Markiewicz, R.P.; Rueda, D.; Romano, L.J. Nucleotide selection by the Y-family DNA polymerase Dpo4 involves template translocation and misalignment (2014), Nucleic Acids Res., 42, 2555-2563.
[Johnson 2005] Johnson, R.E.; Prakash, L.; Prakash, S. Distinct mechanisms of cis-syn thymine dimer bypass by Dpo4 and DNA polymerase eta (2005), Proc. Natl. Acad. Sci. USA, 102, 12359-1236.
[Xu 2015] Xu, W.; Ouellette, A.M.; Wawrzak, Z.; Shriver, S.; Anderson, S.M.; Zhao, L. Kinetic and structural mechanisms of (5'S)-8,5'-cyclo-2'-deoxyguanosine-induced DNA replication stalling (2015), Biochemistry, 54, 639-651.
[Sholder 2014] Sholder, G.; Loechler, E.L. A method to accurately quantitate intensities of (32)P-DNA bands when multiple bands appear in a single lane of a gel is used to study dNTP insertion opposite a benzo[a]pyrene-dG adduct by Sulfolobus DNA polymerases Dpo4 and Dbh (2014), DNA Repair, 25, 97-103.